Relations of Homo sapiens POLM in PhosphoSitePlus, through Pathway Commons

POLM has its phosphorylation controlled by CDK2 [PMID 23933132, 31138645].